Phc1 (MGI:MGI:103248)
GO-CAM causal activity model. Organism: Mus musculus.

Annotated activities:
- Phc1 has chromatin binding; input Hoxb8 [PMID 16687444]
- Phc1 acts causally upstream of or within cellular response to leukemia inhibitory factor [PMID 20439489]
- Phc1 acts causally upstream of or within cellular response to retinoic acid [PMID 8070621]
Other statements:
- Phc1 (located in nuclear body) [PMID 12183370]
- Phc1 (located in nucleus) [PMID 14557078]
- Phc1 (located in sex chromatin) [PMID 15525528]